Reaction: Glycerate 3-phosphate + UTP <-> Glycerate 1,3-bisphosphate + UDP (SABIO-RK)

Saccharomyces cerevisiae: phosphoglycerate kinase (EC 2.7.2.3), PGK1 (P00560). Source: Yeast 3-phosphoglycerate kinase. Interaction of enzyme with substrates studied by partial isotopic exchange and difference spectrophotometry (PMID 4583344).
  - UTP + Glycerate 3-phosphate => Glycerate 1,3-bisphosphate + UDP; Kd(UTP) 6e-05 M, concentration(Enzyme) 2.55e-05 M, concentration(UTP) 6.8e-05 M